Relations of Homo sapiens BRI3P1 in Comparative Toxicogenomics Database, through Pathway Commons

BRI3P1 is affected by temozolomide [PMID 31758290].